Regulon: ykoK regulon
Species: Clostridium acetobutylicum ATCC 824
Database: RegPrecise 3
Biological process: Magnesium homeostasis
Effector: Magnesium ion, (Mg2+)
Regulator family: RF00380
Regulog: ykoK - Clostridiaceae
Regulator type: RNA regulatory element
Size: 4 genes in 2 operons
Method: comparative genomics reconstruction; positions are relative to the first gene's start codon

Regulated operons:
- rimM-mgtE-mntH. Element: AAAGTTTTAGTTAGG... at -450 (score 137.4). Genes: rimM (CAC0683): 16S rRNA processing protein RimM; mgtE (CAC0684): Magnesium transporter; mntH (CAC0685): Manganese transport protein MntH.
- mntH. Element: AATAATGTATTGTTA... at -356 (score 156.3). Genes: mntH (CAC3329): Manganese transport protein MntH.
